A compound

Properties:
Formula: C21H34O11
Exact mass: 462.2101
Mol weight: 462.49

Classification:
Glycosides > O-glycosides > Iridoid glycosides

Name of this compound: Valerosidatum
KEGG compound C17068
Also called: Valerosidate

Cross-references:
PubChem: 96023546
KNApSAcK: C00010723
NIKKAJI: J20.818C
